Idh1 (MGI:MGI:96413)
Organism: Mus musculus
Type: Gene Ontology causal activity model

Annotated activities:
- Idh1 has isocitrate dehydrogenase (NADP+) activity [PMID 12031902, PMID 18275837]
- Idh1 acts causally upstream of or within response to oxidative stress [PMID 12031902]
- Idh1 acts causally upstream of or within regulation of phospholipid biosynthetic process [PMID 25218477]
- Idh1 acts causally upstream of or within regulation of phospholipid catabolic process [PMID 25218477]
- Idh1 acts causally upstream of or within glutathione metabolic process [PMID 12031902]
Other statements:
- Idh1 (located in cytosol) [PMID 12031902]
- Idh1 (located in mitochondrion) [PMID 18275837]
- isocitrate dehydrogenase (NADP+) activity